Proposed mechanisms of Paxil-inhibited autophagy and Paxil-induced apoptosis
Blockage of Autophagic Flux and Induction of Mitochondria Fragmentation by Paroxetine Hydrochloride in Lung Cancer Cells Promotes Apoptosis via the ROS-MAPK Pathway. Kun Wang, et al. Front Cell Dev Biol. 2019;7:397. PMC6987457, F10

The proposed mechanisms of Paxil-inhibited autophagy and Paxil-induced apoptosis.

Text mining of the figure suggests these Homo sapiens genes: MAP1LC3A, PAX2, OPTN, GTF2H1, SQSTM1, KHDRBS1, NUP62, DCTN4, CALCOCO2, CRK, MAPK14, MAPK1, AIMP2, GRAP2, AHSA1, POLDIP2, MAPK11, MAPK12, MAPK13, CASP1, CASP2, CASP4, CASP5, CASP6, CASP8, CASP9, CASP10, CASP12, CASP14, CASP3, CASP7
